Curated chemical-gene interactions, Comparative Toxicogenomics Database
Organism: Homo sapiens

The compound analog results in increased expression of mRNA:
- BAX (PMID 25743751)

The compound analog results in increased expression of protein:
- BAX (PMID 25743751)

The compound analog results in decreased expression of mRNA:
- BCL2 (PMID 25743751)

The compound analog results in decreased expression of protein:
- BCL2 (PMID 25743751)

Interactions in context:
- the compound analog results in increased expression of and results in increased cleavage of CASP3 protein (PMID 25743751)

Effects on cell and tissue processes:
- the compound analog results in increased apoptotic chromosome condensation, in K562 Cells (PMID 25743751)
- the compound analog results in increased negative regulation of mitotic cell cycle, in K562 Cells (PMID 25743751)
- the compound analog results in increased positive regulation of apoptotic DNA fragmentation, in K562 Cells (PMID 25743751)

Compound: spiroquinazoline (MeSH C088106)
